Pathway figure: Major functions of PRDM1 in inflammatory and immune-related diseases
Paper: PRDM1-mediated epigenetic and transcriptional repression mechanisms: a key hub in immune differentiation, tumor progression, and inflammatory responses. Zongliang Xu, et al. Front Immunol. 2026 Jun 18;17(NA). PMC13325422, F6
Candidate Homo sapiens genes, from OCR of the figure and alias matching: PRDM1, PSS, SIRT2, NLRP3, PRDM11, CASP1

Caption: Major functions of PRDM1 in inflammatory and immune-related diseases. This schematic summarizes the major immunoregulatory functions of PRDM1 in inflammatory and immune-related diseases. In the B-cell/plasma cell axis, PRDM1 regulates plasma cell differentiation, antibody secretion, B10-cell formation, and IL-10 production, thereby influencing humoral immunity and immune tolerance. In T-cell differentiation and balance, PRDM1 maintains Treg stability and suppresses excessive Th1, Th17, TFH, and TRM-associated inflammatory responses, thereby modulating cytokines such as TNF-α, IL-17A, and IFN-γ. In the inflammasome pathway, PRDM1 participates in inflammatory regulation through SIRT2/NLRP3-associated signaling, influencing pro-inflammatory cytokine release. In tissue-specific pathological contexts, PRDM1 regulates CASP1 activation, apoptosis, and inflammatory cytokine production, contributing to disease progression in conditions such as psoriasis, gouty arthritis, and intervertebral disc degeneration (IVDD)
